EC 2.4.1.91: flavonol 3-O-glucosyltransferase

Other names: UDP-glucose flavonol 3-O-glucosyltransferase
Class: Transferases (EC 2.-.-.-) > Glycosyltransferases (EC 2.4.-.-) > Hexosyltransferases (EC 2.4.1.-)
Reaction catalysed:
- a flavonol + UDP-alpha-D-glucose = a flavonol 3-O-beta-D-glucoside + UDP + H(+)
Rhea reactions: a flavonol + UDP-alpha-D-glucose = a flavonol 3-O-beta-D-glucoside + UDP + H(+) (RHEA:22300)
Comments:
- Acts on a variety of flavonols, including quercetin and quercetin 7-O-glucoside.
- Different from EC 2.4.1.81.
Pathways recorded on its proteins:
- Flavonoid metabolism (2)
- Pigment biosynthesis; anthocyanin biosynthesis (2)

Swiss-Prot proteins (15 in 4 organisms):
- Actinidia chinensis var. chinensis (Chinese soft-hair kiwi): F3GT2 (A0A2R6P624)
- Arabidopsis thaliana (Mouse-ear cress): UGT71B1 (Q9LSY9), UGT71C1 (O82381), UGT71C4 (Q9LML6), UGT71D1 (O82383), UGT73B3 (Q8W491), UGT73B4 (Q7Y232), UGT73B5 (Q9ZQG4), UGT78D2 (Q9LFJ8), UGT76E12 (Q94AB5), UGT89B1 (Q9C9B0)
- Fragaria ananassa (Strawberry) (Fragaria chiloensis x Fragaria virginiana): GT1 (Q66PF5), GT6 (Q2V6K0), GT7 (Q2V6J9)
- Vitis vinifera (Grape): UFGT (P51094)
